Text mining of the figure suggests these Homo sapiens genes: CERS1, FASN, MTOR, CERS4, CERS2, ASAH1, CERK, SGMS2, SM1, UGCG

Caption: This panel delineates distinct sphingolipid-related pathogenic mechanisms across four cancers: A) BC:​​ Four molecular subtypes are characterized: (1) ER⁺ BC:​​ Altered sphingolipid metabolism promotes hormone-dependent proliferation; (2) TNBC:​​ ASAH1↑ drives Cer hydrolysis to sphingosine, optimizing the immunosuppressive tumor microenvironment; (3) Metastatic BC:​​ SGMS2↑ elevates SM, activating TGF-β1/Smad to induce EMT. (4) Post-chemotherapy BC:​​ UGCG↑ enhances Cer glycosylation, reducing pro-apoptotic Cer and conferring drug resistance. B) HCC:​​ Hypoxia upregulates nSMase, reducing Cer and promoting exosome release, angiogenesis, and metastasis via VEGF/MMP signaling. C) Lung Cancer:​​ Imbalanced CerS1/CerS6 expression alters Cer subspecies (e.g., C18‑Cer/C16‑Cer), regulating EMT, metastasis, and apoptosis resistance via Bcl-2/caspase pathways. D) PC:​​ FASN overexpression lowers Cer levels and activates SPHK1/S1P signaling, driving chemotherapy resistance and tumor proliferation through AKT/mTOR pathways
Paper: Sphingolipids in human disease: organ-specific pathologies, chain-length-dependent effects, and translational implications. Lili Kong, et al. J Transl Med. 2026;24(NA). PMC13085703, F7
Pathway figure: Sphingolipids in human disease: organ-specific pathologies, chain-length-dependent effects, and translational implications
